# proton-translocating NAD(P)+ transhydrogenase subunit beta
KEGG ortholog K00325
Symbol: pntB
EC: 7.1.1.1

Reactions catalysed
NADPH + NAD+ + H+ <=> NADP+ + NADH + H+ (R13176)

Pathways
Nicotinate and nicotinamide metabolism (map00760)
Metabolic pathways (map01100)

Functional classification
Enzymes > 7. Translocases > 7.1  Catalysing the translocation of protons > 7.1.1  Linked to oxidoreductase reactions > 7.1.1.1  proton-translocating NAD(P)+ transhydrogenase

Genes in model organisms
Escherichia coli K-12 MG1655: pntB
Mycobacterium tuberculosis H37Rv: pntB
Pseudomonas aeruginosa PAO1: pntB
Synechocystis sp. PCC 6803: pntB

Cross-references
COG: COG1282
GO: 0008750
TC: 3.D.2.1 3.D.2.2

References
Clarke DM et al. Nucleotide sequence of the pntA and pntB genes encoding the pyridine nucleotide transhydrogenase of Escherichia coli. Eur J Biochem 158:647-53 (1986) PMID:3525165
